Organism: Homo sapiens

Causal relations, from stimulus to outcome:
peptide antigen (small molecule) is a component of Class II MHC:Antigen (complex) [extracellular].
  Evidence (PMID 33374673; Homo sapiens): The major histocompatibility complex (MHC) molecules, or human leukocyte antigens (HLA) in humans, bind these peptides to present them to T cells that recognise them with their surface T cell receptors (TCR).

ATG16L1 (Autophagy-related protein 16-1) is a component of ATG12/5/16L1 (complex).
  Evidence (PMID 18321988; Homo sapiens, HEK-293 cell): Atg12 is conjugated to atg5 and forms an approximately 800-kda protein complex with atg16l (referred to as atg16l complex).

IKBKG (NF-kappa-B essential modulator) is a component of IKK-complex (complex); acting in IKK-complex.
  Evidence (PMID 12192055; Homo sapiens): The n-terminal domain of ikkgamma is required both for the binding of ikkalfa and ikkbeta and their assembly into a high-molecular-weight complex essential for activation

NFKB1 (Nuclear factor NF-kappa-B p105 subunit) [nuclear factor] is a component of NfKb-p65/p50 (complex) [nuclear factor].
  Evidence (PMID 9450761; Homo sapiens): Here we report the crystal structure at 2.9 a resolution of the p50/p65 heterodimer bound to the kappab dna

IL1B (Interleukin-1 beta) [extracellular] up-regulates Immune_response (phenotype) (indirect).
  Evidence (PMID 32283152; Homo sapiens): High levels of expression of IL-1B, IFN-γ, IP-10, and monocyte chemoattractant protein 1 (MCP-1) have been detected in patients with COVID-19. These inflammatory cytokines may activate the T-helper type 1 (Th1) cell response. Th1 activation is a key event in the activation of specific immunity.

IL6 (Interleukin-6) [extracellular] up-regulates Inflammation (phenotype) (indirect).
  Evidence (PMID 18231581; Homo sapiens): Induction and over-production of proinflammatory cytokines and chemokines, such as IL-6, IL-8, TNF-a and INF-c, were considered to be main mediators in the pathogenesis of SARS

CCL2 (C-C motif chemokine 2) [extracellular] up-regulates Inflammation (phenotype) (indirect).
  Evidence (PMID 32446778; Homo sapiens): In this scenario,the release by immune effector cells of large amounts of pro-in-flammatory cytokines (IFNα, IFNγ, IL-1β, IL-6, IL-12, IL-18, IL-33,TNFα, TGFβ) and chemokines (CXCL10, CXCL8, CXCL9, CCL2, CCL3,CCL5) precipitates and sustains the aberrant systemic inflammatory response.

Class II MHC:Antigen (complex: peptide antigen, epitope, Class II MHC) [extracellular] up-regulates Helper_T-lymphocyte_activation (phenotype) (indirect).
  Evidence (PMID 31810556; Homo sapiens): Once they are formed, peptide/MHC class II molecules complexes are very stable and allow for sustained antigen presentation increasing the chances to encounter the matching CD4+ T lymphocytes. Once CD4+ T cells have become acti- vated, they in turn trigger macrophages to eliminate pathogens that have been previously internalized, and B lymphocytes to produce pathogen- specific antibodies.

TLR4 (Toll-like receptor 4) [receptor] up-regulates the activity of TIRAP by binding.
  Evidence (PMID 11544529; Homo sapiens, HEK-293 cell): Here we describe a protein, Mal (MyD88-adapter-like), which joins MyD88 as a cytoplasmic TlR-domain-containing protein in the human genome. Mal activates NF-_B, Jun amino-terminal kinase and extracellular signal-regulated kinase-1 and -2.

TLR4 [receptor] up-regulates the activity of TICAM1 by binding.
  Evidence (PMID 22664090; Mus musculus): To initiate the innate immune response, Toll-like receptors (TLRs) associate with cytoplasmic adaptor proteins through TIR (Toll/interleukin-1 receptor) domain interactions. The four principal signaling adaptor proteins include MyD88, MAL, TRIF and TRAM, and the fifth protein SARM, involved in negative regulation of TLR pathways, is usually considered a part of the TIR domain-containing adaptor protein group

TLR4 [receptor] up-regulates TICAM2 by binding.
  Evidence (PMID 18221795; Homo sapiens): Mappit analysis of early toll-like receptor signalling events.

TLR4 [receptor] up-regulates Differentiation (phenotype) (indirect).
  Evidence (PMID 28137827; Homo sapiens, acute myeloid leukemia cell): S100A9 induces differentiation of acute myeloid leukemia cells through TLR4.

GPCR (protein family) [receptor] up-regulates the activity of GNB/GNG (complex) by binding.
  Evidence (PMID 23994464; Homo sapiens): Instead, our current understanding is that the majority of GPCR signal transduction in neutrophils occurs through the G gamma/beta subunit. G-protein-coupled receptors in neutrophils primarily signal through the Gβγ heterodimer, activating two parallel pathways through PLCβ2/3 and PI3Kγ.

SLC15A1 (Solute carrier family 15 member 1) up-regulates the activity of muramyl dipeptide (small molecule) by binding.
  Evidence (PMID 15521010; Homo sapiens, Caco-2/BBe cell): HPepT1 transports muralyl dipeptide (MDP), activating NF-kB.

BIRC3 (Baculoviral IAP repeat-containing protein 3) up-regulates the activity of RIPK2 [receptor] by polyubiquitination.
  Evidence (PMID 21931591; Homo sapiens, HEK-293 cell): CIAP1/2 are direct E3 ligases conjugating diverse types of ubiquitin chains to receptor interacting proteins kinases 1 to 4 (RIP1-4).Together, our results demonstrate that depleting cIAP1/2 inhibits RIP1-4 mediated NF-kB activation without affecting RIP auto-phosphorylation.

SLC15A4 (Solute carrier family 15 member 4) up-regulates the activity of muramyl dipeptide (small molecule) by relocalization (indirect).
  Evidence (PMID 28450278; Homo sapiens, HEK-293-TrkB cell): SLC15A4 regulate MDP transport via bacterial ligands internalized endosomes.

mTORC2 (complex: MTOR, EEF1A1, PRR5, RICTOR, DEPTOR, MLST8) up-regulates the activity of AKT (protein family) by phosphorylation at Ser473 (RPHFPQFsYSASGTA).
  Evidence (PMID 15718470; Homo sapiens, HT-29 cell, A-549 cell): The rictor-mtor complex directly phosphorylated akt/pkb on ser473 in vitro and facilitated thr308 phosphorylation by pdk1

LUBAC (complex: RNF31, RBCK1) up-regulates the activity of RIPK2 [receptor] by polyubiquitination at Lys61 (PLLDSERkDVLREAE).
  Evidence (PMID 33935757; Homo sapiens, epithelial stem cell): RIPK2 is subjected to N-terminal methionine (Met1)-linked polyubiquitination by LUBAC after the interaction between RIPK2 and XIAP. Thus, K63-linked polyubiquitination and recruitment of LUBAC are indispensable steps for NF-κB activation by RIPK2.

PKA (protein family: PRKACA, PRKACG, PRKACB) destabilizes ATG16L1 by phosphorylation at Ser268 (SRAATRRsVSSFPVP).
  Evidence (PMID 31580256; in vitro): PKA phosphorylates ATG16L1α at Ser268 and ATG16L1β at Ser269, driving phosphorylation-dependent degradation of ATG16L1 protein.

PKA (protein family) up-regulates the activity of CREB1 [nuclear factor] by phosphorylation at Ser119 (EILSRRPsYRKILND).
  Evidence (PMID 8386317; Homo sapiens): CREB is phosphorylated on Ser133 by PKA (protein kinase A), promoting the recruitment of the co-activator proteins CBP (CREB-binding protein) and p300; this has been proposed to increase the transcription of CREB-dependent genes.

hsa-miR-150-5p (microRNA) represses the expression of RIPK2 [receptor] by post transcriptional regulation.
  Evidence (PMID 26391398; Mus musculus, RAW-264.7 cell): MiR-150 was identified as the Ac 2 PIM-sensitive miRNAs that targeted RIP2. Furthermore, macrophages transfected with specific miR-150 inhibitors either failed to reduce RIP2 expression and in the presence of Ac 2 PIM

hsamir7085p (microRNA) represses the expression of IKBKG by post transcriptional regulation.
  Evidence (PMID 25623956; Homo sapiens, human aortic endothelial cell): Transfection of endothelial cells with pre-miR-708 reduced IKK-γ protein levels compared to control groups.

hsa-mir-149-5p (microRNA) represses the expression of XIAP by post transcriptional regulation.
  Evidence (PMID 29731888; Homo sapiens, HO-8910PM): XIAP was identified as a direct target gene of miR-149 in ovarian cancer cells. It was further shown that XIAP expression was upregulated in ovarian cancer tissues and cell lines, while it was negatively correlated with miR-149 in these tissues and cells.

hsa-mir-223 (microRNA) up-regulates Differentiation (phenotype).
  Evidence (PMID 24708856; Homo sapiens): We found overexpression of miR-155 led to increase in cJUN, FOS and TRIB2, and decrease in MEIS1, GFI1, cMYC and JARID2.

hsa-miR-21-5p (microRNA) represses the expression of CCL20 [extracellular] by post transcriptional regulation.
  Evidence (PMID 22099878; Homo sapiens, SW-480 cell): As miR-21 regulates the expression of a luciferase construct which contains the 30UTR of CCL20 mRNA, we suggest that miR-21 regulates CCL20 gene expression by a regulatory element present in the 3UTR of CCL20 mRNA.

hsa-mir-186-5p (microRNA) represses the expression of XIAP by post transcriptional regulation.
  Evidence (PMID 30816481; Homo sapiens, cardiomyocyte cell line): The dual luciferase reporter gene experiment found that miR-186-5p could directly combine with the 3'-UTR of XIAP mRNA and further inhibit XIAP expression directly.

hsa-mir-98-5p (microRNA) represses the expression of CHUK by post transcriptional regulation.
  Evidence (PMID 25623956; Homo sapiens, human aortic endothelial cell): Transfection of endothelial cells with pre-miR-98 reduced CHUK levels, compared to control groups.

hsa-mir-146a-5p (microRNA) represses the expression of IRAK1 by post transcriptional regulation.
  Evidence (PMID 25623956; Homo sapiens, human aortic endothelial cell): MiR-146a has anti-inflammatory action by directly targeting IRAK to inhibit NF-κB signaling, which exerts negative feedback control on the biogenesis of this miR.

hsa-miR-143-3p (microRNA) represses the expression of MAP3K7 by post transcriptional regulation.
  Evidence (PMID 26391398; Mus musculus, RAW-264.7 cell): To establish that Map3k7 is a true target of miR-143, we used classical luciferase assays on the 3'-UTR. Consistent with previous findings, Ac 2 PIM mimetics, or co-treatment of Ac 2 PIM with MDP or transfection with miR-143 (in the case of Map3k7) significantly reduced luciferase activity on the 3'-UTR of Map3k7 WT

hsa-miR-106a (non-coding RNA) destabilizes ATG16L1 by post transcriptional regulation.
  Evidence (PMID 33505399; Homo sapiens, HEK-293H cell): Overexpression of miR-106a results in a significant decrease in ATG16L1 expression levels. miR-106a inhibitor significantly enhanced luciferase activity in HEK 293T cells confirming that ATG16L1 is a putative target of miR-106a.

RIPK2 (Receptor-interacting serine/threonine-protein kinase 2) [receptor] up-regulates the activity of IKBKG (indirect); target in IKK-complex.
  Evidence (PMID 16493424; Homo sapiens): In the case of NOD2, activation of RICK leads to K63 (Lys63)-linked polyubiquitylation of IKKgamma, the scaffold of the inhibitor of NF-kappaB (IkappaB)-kinase complex (the IKK complex), which also consists of IKKalpha and IKKbeta. This is followed by the phosphorylation of IKKbeta, as well as the phosphorylation of IkappaB and the release of nuclear factor-kappaB (NF-kappaB) for translocation to the nucleus. So, in activating the IKK complex, RICK either activates an E3 ubiquitin ligase that promotes K63-linked polyubiquitylation or inhibits an enzyme (such as cylindromatosis protein, CYLD) that de-ubiquitylates proteins that are modified with K63-linked polyubiquitin, so RICK does not require its own kinase activity for this function.

RIPK2 [receptor] up-regulates the activity of TRAF6 by binding.
  Evidence (PMID 33935757; Homo sapiens, intestine-407 cell): Binding of bacterial MDP or viral RNA to NOD2 results in the association of RIPK2 with TRAF6 and subsequent activation of TRAF6.

muramyl dipeptide (small molecule) up-regulates the activity of NOD2 by binding.
  Evidence (PMID 23275943; Homo sapiens, HT-29 cell): MDP can activate several immune signaling pathways, including the NOD2-dependent pathway, through a specific interaction between NOD2 and MDP, resulting in nuclear factor-κB (NF-κB) activation.

muramyl dipeptide (small molecule) up-regulates the activity of TLR2 [receptor] by binding.
  Evidence (PMID 38510686; Homo sapiens, colonic epithelial cell): The bacterial cell wall MDP (PGN) is a well-established Toll-like receptor 2 (TLR2) ligand, as demonstrated by the fact that TLR2-deficient mice display defective proinflammatory cytokine responses against PGN.

CHUK (Inhibitor of nuclear factor kappa-B kinase subunit alpha) up-regulates the activity of IKBKB by phosphorylation at Ser177 (AKELDQGsLCTSFVG).
  Evidence (PMID 10022904; in vitro): Our data indicate that IKKα stimulates IKKβ kinase activity for the IκBα substrate. Finally, we demonstrate that IKKα can phosphorylate IKKβ in in vitro kinase assays.

CHUK destabilizes NFKBIA by phosphorylation at Ser32 (LLDDRHDsGLDSMKD); acting in IKK-complex.
  Evidence (PMID 9346241; Homo sapiens, HeLa cell): We described the purification of a 900 kda protein kinase complex, the ikb kinase (ikk), that phosphorylates ikbalfa and ikbbeta at the sites that mediate their ubiquitination and degradation

CHUK up-regulates the activity of TP53 [nuclear factor] by phosphorylation at Ser20 (PLSQETFsDLWKLLP).
  Evidence (PMID 23343355; Homo sapiens): In the nucleus, IKKalpha enhances p53 mediated GADD45 and BAD gene expressions by phosphorylating p53 at Ser20 and stabilizing p53 protein levels , leading to the induction of apoptosis in response to ROS exposure. PKC-activated nuclear IκB kinaseα promotes the stability of p53 protein and mediates reactive oxygen species-induced apoptosis [ ].

MAP3K7 (Mitogen-activated protein kinase kinase kinase 7) up-regulates the activity of MAP2K6 by phosphorylation.
  Evidence (PMID 21902831; Homo sapiens): Tak1 can phosphorylate and activate map kinase kinase 3/6 (mkk3/6), and numerous studies have demonstrated a requirement for mkk3/6 activity in the initiation of myoblast differentiation, again in a p38-dependent manner.

MAP3K7 up-regulates the activity of IKBKB by phosphorylation at Ser177 (AKELDQGsLCTSFVG); target in IKK-complex.
  Evidence (PMID 11460167; Homo sapiens): Tak1 become activated and then phosphorylates and activates ikk2 which in turn now phosphorylates ikba, marking it for k48-ubiquitination and proteasomal degradation. tak1 kinase complex phosphorylates and activates ikk in a manner that depends on traf6 and ubc13-uev1a our studies suggests that tak1_ acts as an upstream activating kinase for ikkbeta.

MAP3K7 up-regulates the activity of MAP2K7 by phosphorylation.
  Evidence (PMID 21552290; Homo sapiens): TAK1 also phosphorylates and activates MKK6 and MKK7, leading to the activation of p38 and JNK kinase pathways, which may also contribute to disease pathogenesis (

MAP3K7 up-regulates the activity of MAP2K4 by phosphorylation.
  Evidence (PMID 9278437; Homo sapiens): Mitogen-activated protein kinase kinase 4 (mkk4)/stress-activated protein kinase/extracellular signal-regulated kinase (sek1), a dual-specificity kinase that phosphorylates and activates jnk, synergized with tak1 in activating jnk.Taken together, these results identify TAK1 as a regulator in the HPK1 --> TAK1 --> MKK4/SEK1 --> JNK kinase cascade and indicate the involvement of JNK in the TGF-beta signaling pathway.

MAP3K7 up-regulates the activity of IKK-complex (complex) by phosphorylation.
  Evidence (PMID 21232017; Homo sapiens): Tak1 become activated and then phosphorilates and activates ikk2 whic in turn now phosphorylates ikba, marking it for k48-ubiquitination and proteasomal degradation.

MAP3K7 up-regulates the activity of MAP2K3 by phosphorylation.
  Evidence (PMID 21902831; Homo sapiens, myoblast): TAK1 can phosphorylate and activate MAP kinase kinase 3/6 (MKK3/6), and numerous studies have demonstrated a requirement for MKK3/6 activity in the initiation of myoblast differentiation, again in a p38-dependent manner.

IRAK1 (Interleukin-1 receptor-associated kinase 1) up-regulates the activity of TRAF6 by binding.
  Evidence (PMID 12242293; Homo sapiens): We now find that the phosphorylated IRAK in turn recruits TRAF6 to the receptor complex (complex I), which differs from the previous concept that IRAK interacts with TRAF6 after it leaves the receptor. IRAK then brings TRAF6 to TAK1

IRAK1 up-regulates PELI3 by phosphorylation.
  Evidence (PMID 12874243; Homo sapiens): Pellino3 physically interacts with il-1r-associated kinase-1, tnf receptor-associated factor-6, tgf-beta-activated kinase-1, and nf-kappab-inducing kinase in an il-1-dependent manner in the present study, we demonstrate that irak1 and irak4 phosphorylate pellino isoforms in vitro and that phosphorylation greatly enhances pellino's e3 ubiquitin ligase activity.

TIRAP (Toll/interleukin-1 receptor domain-containing adapter protein) up-regulates the activity of MYD88 by binding.
  Evidence (PMID 11544529; Homo sapiens): Here we describe a protein, Mal (MyD88-adapter-like), which joins MyD88 as a cytoplasmic TlR-domain-containing protein in the human genome. Mal activates NF-_B, Jun amino-terminal kinase and extracellular signal-regulated kinase-1 and -2.

TIRAP up-regulates the activity of TRAF6 by binding.
  Evidence (PMID 19592497; Homo sapiens, BTO:0006328): Mal interaction with TRAF6 is required for NF-κB transactivation

XIAP (E3 ubiquitin-protein ligase XIAP) up-regulates the activity of RIPK2 [receptor] by ubiquitination at Lys61 (PLLDSERkDVLREAE).
  Evidence (PMID 31350258; Homo sapiens, HeLa cell): XIAP is the essential E3 for RIPK2 ubiquitination and interacts with RIPK2 through its baculoviral IAP-repeat (BIR).

TICAM2 (TIR domain-containing adapter molecule 2) up-regulates the activity of TICAM1 by binding.
  Evidence (PMID 14519765; Homo sapiens, macrophage): Tram binds trif directly and recruits it to tlr4

TICAM1 (TIR domain-containing adapter molecule 1) up-regulates the activity of TBK1 by binding.
  Evidence (PMID 14530355; Homo sapiens, HEK-293 cell): Toll/il-1 receptor domain-containing adaptor inducing ifn-beta (trif) associates with tnf receptor-associated factor 6 and tank-binding kinase 1, and activates two distinct transcription factors, nf-kappa b and ifn-regulatory factor-3, in the toll-like receptor signaling

IKBKG down-regulates the activity of NFKBIA by phosphorylation at Ser32 (LLDDRHDsGLDSMKD).
  Evidence (PMID 18412279; Homo sapiens, PBMC cell line): IκB components are phosphorylated on two amino-terminal serine residues by the IκB kinase (IKK) complex, composed of two catalytic proteins, IKKα and IKKβ, and the regulatory subunit IKKγ (NEMO, IKBKG). This modification targets IκB for degradation by the proteasome, allowing the release and nuclear translocation of NF-κB.

GNB/GNG (complex: GNG2, GNB1) up-regulates PI3K (complex).
  Evidence (PMID 23994464): Similar to PLCβ activation, PI3K-activation by neutrophil GPCRs also occurs primarily through Gβγ subunits, through the unique PI3Kγ isoform which is directly activated by Gβγ dimers

AKT (protein family: AKT1, AKT2, AKT3) stabilizes XIAP by phosphorylation at Ser87 (VGRHRKVsPNCRFIN).
  Evidence (PMID 14645242; Homo sapiens, ovary cancer cell): Akt, including akt1 and akt2, interacts with and phosphorylates x-linked inhibitor of apoptosis protein (xiap) at residue serine-87 in vitro and in vivo. Phosphorylation of xiap by akt protects xiap from ubiquitination and degradation in response to cisplatin.

AKT (protein family) up-regulates the activity of mTORC1 (complex) by phosphorylation.
  Evidence (PMID 19593385; Mus musculus, 3T3-L1 cell): In examining the requirements for different Akt-mediated phosphorylation sites on TSC2, we find that only TSC2 mutants lacking all five previously identified Akt sites fully block insulin-stimulated mTORC1 signaling in reconstituted Tsc2 null cells, and this mutant also inhibits adipogenesis

AKT (protein family) down-regulates FOXO (protein family) [nuclear factor] by phosphorylation.
  Evidence (PMID 21798082; Homo sapiens): Akt inactivates protein degradation by phosphorylating and thus repressing the transcription factors of the foxo family, and stimulates protein synthesis via the mammalian target of rapamycin (mtor) and glycogen synthase kinase 3b (gsk3b).

AKT (protein family) down-regulates the activity of GSK3B by phosphorylation at Ser9 (SGRPRTTsFAESCKP).
  Evidence (PMID 9373175; Homo sapiens, HEK-293 cell): Evidence that the inhibition of glycogen synthase kinase-3_ by IGF-1 is mediated by PDK1/PKB-induced phosphorylation of Ser-9

CREB1 (Cyclic AMP-responsive element-binding protein 1) [nuclear factor] up-regulates Proliferation (phenotype) (indirect).
  Evidence (PMID 20660310; Mus musculus, lung): Beta-catenin/CBP-driven transcription is critical for maintenance of an undifferentiated/proliferative state

CREB1 [nuclear factor] up-regulates Survival (phenotype) (indirect).
  Evidence (PMID 20660310; Homo sapiens): beta-catenin/CBP-driven transcription is critical for maintenance of an undifferentiated/proliferative state

TLR2 (Toll-like receptor 2) [receptor] up-regulates the activity of TICAM1 by binding.
  Evidence (PMID 22664090; Mus musculus): To initiate the innate immune response, Toll-like receptors (TLRs) associate with cytoplasmic adaptor proteins through TIR (Toll/interleukin-1 receptor) domain interactions. The four principal signaling adaptor proteins include MyD88, MAL, TRIF and TRAM, and the fifth protein SARM, involved in negative regulation of TLR pathways, is usually considered a part of the TIR domain-containing adaptor protein group

TLR2 [receptor] up-regulates the activity of TIRAP by binding.
  Evidence (PMID 22664090; Mus musculus): To initiate the innate immune response, Toll-like receptors (TLRs) associate with cytoplasmic adaptor proteins through TIR (Toll/interleukin-1 receptor) domain interactions. The four principal signaling adaptor proteins include MyD88, MAL, TRIF and TRAM, and the fifth protein SARM, involved in negative regulation of TLR pathways, is usually considered a part of the TIR domain-containing adaptor protein group

TLR2 [receptor] up-regulates the activity of TICAM2 by binding.
  Evidence (PMID 22664090; Mus musculus): To initiate the innate immune response, Toll-like receptors (TLRs) associate with cytoplasmic adaptor proteins through TIR (Toll/interleukin-1 receptor) domain interactions. The four principal signaling adaptor proteins include MyD88, MAL, TRIF and TRAM, and the fifth protein SARM, involved in negative regulation of TLR pathways, is usually considered a part of the TIR domain-containing adaptor protein group

MAP2K7 (Dual specificity mitogen-activated protein kinase kinase 7) up-regulates the activity of JNK (protein family) by phosphorylation.
  Evidence (PMID 11062067; Homo sapiens): Here we report that MKK4 shows a striking preference for the tyrosine residue (Tyr-185), and MKK7 a striking preference for the threonine residue (Thr-183) in three SAPK1/JNK1 isoforms tested (JNK1 alpha 1, JNK2 alpha 2 and JNK3 alpha 1).

MAP2K7 up-regulates MAPK8 by phosphorylation at Thr183 (AGTSFMMtPYVVTRY).
  Evidence (PMID 9312068; Homo sapiens): Jnk is activated by jnk-activating kinase 1 (jnkk1), a dual specificity protein kinase that phosphorylates jnk on threonine 183 and tyrosine 185 residues.

IKBKB (Inhibitor of nuclear factor kappa-B kinase subunit beta) acts, with unknown effect, on IKBKG by phosphorylation at Ser31 (QDVLGEEsPLGKPAM); acting in IKK-complex; target in IKK-complex.
  Evidence (PMID 12657630; Homo sapiens): IKKbeta phosphorylates human IKKgamma at Ser-31, Ser-43, and Ser-376. IKKβ mediates IKKγ phosphorylation under physiologic signaling conditions. IKKγ is chronically phosphorylated in cells expressing the HTLV1 Tax oncoprotein, which interfaces directly with the IκB kinase complex.both Tax and TNF induce phosphorylation of human IKKγ at Ser-31, Ser-43, and Ser-376.

IKBKB destabilizes NFKBIA by phosphorylation at Ser32 (LLDDRHDsGLDSMKD).
  Evidence (PMID 11815618): Nuclear factor-kappaB activation depends on phosphorylation and degradation of its inhibitor protein, IkapapB. The phosphorylation of I_Balpha on Ser32 and Ser36 is initiated by an IkapapB kinase (IKK) complex that includes a catalytic heterodimer composed of I_B kinase 1 (IKK-1) and IkapapB kinase 2 (IKK-2) as well as a regulatory adaptor subunit, NF-kappaB essential modulator.

IKBKB destabilizes NFKB1 [nuclear factor] by phosphorylation at Ser923 (DELRDSDsVCDSGVE); target in NfKb-p65/p50.
  Evidence (PMID 10469655; Homo sapiens, fibrosarcoma cell): Ikkbeta phosphorylates p105 resulting in its degradation, which releases tpl2 resulting in activation of the pro-proliferative map kinase- pathway.

NFKBIA (NF-kappa-B inhibitor alpha) down-regulates the activity of NfKb-p65/p50 (complex) [nuclear factor] by binding.
  Evidence (PMID 1340770; Homo sapiens): Nf-kappa b is an inducible transcription factor comprised of a 50-kd (p50) and a 65-kd (p65) subunit. Induction of nf-kappa b activity, which is a critical event in many signal transduction pathways, involves release from a cytoplasmic inhibitory protein, i kappa b, followed by translocation of the active transcription factor complex into the nucleus. we demonstrate by in vitro and in vivo methods that the recently cloned i kappa b/mad-3 interacts with both the p50 and p65 subunits of nf-kappa b

MAP2K4 (Dual specificity mitogen-activated protein kinase kinase 4) up-regulates the activity of p38 (protein family) by phosphorylation.
  Evidence (PMID 7839144; Chlorocebus aethiops, COS-7 cell): Two human MAP kinase kinases (MKK3 and MKK4) were cloned that phosphorylate and activate p38 MAP kinase.

MAP2K4 up-regulates the activity of MAPK14 by phosphorylation at Thr180 (RHTDDEMtGYVATRW).
  Evidence (PMID 7535770; Homo sapiens): Recently, two MAP kinase kinases (MKK3 and MKK4) that activate p38 MAP kinase have been identified. The mechanism of p38 activation is mediated by dual phosphorylation on Thr-180 and Tyr-182

MAP2K4 up-regulates the activity of MAPK8 by phosphorylation at Thr183 (AGTSFMMtPYVVTRY).
  Evidence (PMID 9724739; Homo sapiens, HEK-293 cell): MKK4/7, in turn, phosphorylates JNK on residues 183 and 185 (17 –20). Activated JNK phosphorylates its substrates, c-Jun, ATF2, ELK1, and p53

MAP2K4 up-regulates the activity of JNK (protein family) by phosphorylation.
  Evidence (PMID 11062067; Homo sapiens): Here we report that mkk4 shows a striking preference for the tyrosine residue (tyr-185), and mkk7 a striking preference for the threonine residue (thr-183) in three sapk1/jnk1 isoforms tested (jnk1 alpha 1, jnk2 alpha 2 and jnk3 alpha 1).

MAP2K3 (Dual specificity mitogen-activated protein kinase kinase 3) up-regulates the activity of MAPK14 by phosphorylation at Thr180 (RHTDDEMtGYVATRW).
  Evidence (PMID 8622669; Homo sapiens): Mkk3 is a protein kinase that phosphorylates and activates p38 map kinase but does not phosphorylate the related jnk or erk map kinases.

MAP2K3 up-regulates the activity of p38 (protein family) by phosphorylation.
  Evidence (PMID 7839144; Chlorocebus aethiops, COS-7 cell): Two human MAP kinase kinases (MKK3 and MKK4) were cloned that phosphorylate and activate p38 MAP kinase.

MAP2K6 (Dual specificity mitogen-activated protein kinase kinase 6) up-regulates the activity of MAPK14 by phosphorylation.
  Evidence (PMID 8974401; Homo sapiens, COS-7 cell): A MAP kinase kinase kinase (MAPKKK), termed ASK1, was identified that activated two different subgroups of MAP kinase kinases (MAPKK), SEK1 (or MKK4) and MKK3/MAPKK6 (or MKK6), which in turn activated stress-activated protein kinase (SAPK, also known as JNK; c-Jun amino-terminal kinase) and p38 subgroups of MAP kinases, respectively.

PELI3 (E3 ubiquitin-protein ligase pellino homolog 3) up-regulates the activity of RIPK2 [receptor] by ubiquitination.
  Evidence (PMID 23892723; Homo sapiens, intestinal epithelial cell): Pellino3 directly bound to the kinase RIP2 and catalyzed its ubiquitination

MYD88 (Myeloid differentiation primary response protein MyD88) up-regulates the activity of IRAK1 by binding.
  Evidence (PMID 39619146; Homo sapiens, intestinal epithelial cell): MyD88 recruits and activates IL-1 receptor-associated kinase-1 (IRAK-1), which subsequently leads to the activation of TNF receptor-associated factor 6 (TRAF6).
  Evidence (PMID 10217414; Mus musculus, EL-4 cell): Interleukin-1 (il-1) stimulates the association of the il-1 receptor-associated protein kinase (irak) with the heterodimer of il-iri and il-iracp via the adapter protein myd88. Myd88 binds to both irak (il-1 receptor-associated kinase) and the heterocomplex (the signaling complex) of the two receptor chains and thereby mediates the association of irak with the receptor.

NOD2 (Nucleotide-binding oligomerization domain-containing protein 2) up-regulates the activity of ATG16L1 by binding.
  Evidence (PMID 19898471; Homo sapiens, HeLa cell): By a mechanism independent of the adaptor RIP2 and transcription factor NF-kappaB, Nod1 and Nod2 recruited the autophagy protein ATG16L1 to the plasma membrane at the bacterial entry site. Our results link bacterial sensing by Nod proteins to the induction of autophagy and provide a functional link between Nod2 and ATG16L1, which are encoded by two of the most important genes associated with Crohn's disease.

NOD2 up-regulates the activity of RIPK2 [receptor] by binding.
  Evidence (PMID 17355968; Homo sapiens): The function of NOD2 could be to recruit RICK at the plasma membrane to form an active complex able to activate part of the NF-κB pathway. NOD2 induces a membrane recruitment of RICK that is dependent on a CARD-CARD interaction.

NOD2 increases the expression of IRF4 [nuclear factor] by transcriptional regulation (indirect).
  Evidence (PMID 24670424; Homo sapiens, HEK-293T cell): NOD2 activation results in increased interferon regulatory factor 4 (IRF4) expression

TBK1 (Serine/threonine-protein kinase TBK1) destabilizes NFKBIA by phosphorylation at Ser36 (RHDSGLDsMKDEEYE).
  Evidence (PMID 11815618; Homo sapiens): Nuclear factor-kappaB activation depends on phosphorylation and degradation of its inhibitor protein, IkapapB. TBK-1 and IKK-i phosphorylate Ser36 of IkappaBalpha.

TRAF6 (TNF receptor-associated factor 6) up-regulates TICAM1 by polyubiquitination.
  Evidence (PMID 20047764; Homo sapiens): Here, we show that the TRAF family proteins directly bind TICAM-1 and demonstrate that TRAF2 and TRAF6 bind different sites of the N-terminal TICAM-1 and accelerate its polyubiquitination. we speculate that polyubiquitination of TICAM-1 by TRAF2 and TRAF6 is required for TICAM-1 to induce IRF-3 and NF-κB activation. This is supported by the observation that polyubiquitination of TICAM-1 was required for TRAF3-binding to TICAM-1

TRAF6 up-regulates the activity of MAP3K7 by ubiquitination at Lys34 (NFEEIDYkEIEVEEV).
  Evidence (PMID 18758450; Homo sapiens): Intriguingly, TGF-beta-induced TRAF6-mediated Lys 63-linked polyubiquitylation of TAK1 Lys 34 correlates with TAK1 activation. Our data show that TGF-beta specifically activates TAK1 through interaction of TbetaRI with TRAF6, whereas activation of Smad2 is not dependent on TRAF6.

TRAF6 up-regulates the activity of TAB1 by binding.
  Evidence (PMID 25290089; Homo sapiens): The irak1/traf6 complex can also activate jnk and p38 signalling through assembly of a catalytically active tab2-tab3-tak1 complex.

TRAF6 up-regulates the activity of TAB2 by binding.
  Evidence (PMID 25290089; Homo sapiens): The irak1/traf6 complex can also activate jnk and p38 signalling through assembly of a catalytically active tab2-tab3-tak1 complex.

ATG12/5/16L1 (complex: ATG12, ATG16L1, ATG5) up-regulates Autophagosome_formation (phenotype) (indirect).
  Evidence (PMID 23321721; in vitro): Dissecting the role of the Atg12-Atg5-Atg16 complex during autophagosome formation

IKK-complex (complex: IKBKB, CHUK, IKBKG) down-regulates the activity of IKBKG by phosphorylation at Ser85 (ELLHFQAsQREEKEF); target in IKK-complex.
  Evidence (PMID 17977820; Homo sapiens): In this study we analyze the ikkbeta-mediated phosphorylation of the ikk-binding domain of nemo. In vitro, ikkbeta phosphorylates three serine residues in the domain of nemo at positions 43, 68, and 85. However, mutational analysis revealed that only the phosphorylation of serine 68 in the center of the ikk-binding domain plays an essential role for the formation and the function of the ikk complex. Thus, ser(68) phosphorylation attenuates the amino-terminal dimerization of nemo as well as the ikkbeta-nemo interaction. I

IKK-complex (complex) destabilizes NFKBIA by phosphorylation at Ser36 (RHDSGLDsMKDEEYE).
  Evidence (PMID 9346241; Homo sapiens, HeLa cell): We described the purification of a 900 kda protein kinase complex, the ikb kinase (ikk), that phosphorylates ikbalfa and ikbbeta at the sites that mediate their ubiquitination and degradation

PI3K (complex: PIK3R1, PIK3CA) up-regulates the quantity of PIP3 (small molecule) [receptor] by chemical modification.
  Evidence (PMID 24647478; Homo sapiens): Stimulation of tyrosine kinase receptors initiates a signaling cascade that activates pi3k. Activated pi3k uses pip2 to generate pip3, 24647478

mTORC1 (complex: MTOR, RPTOR, DEPTOR, AKT1S1, MLST8) up-regulates Proliferation (phenotype) (indirect).
  Evidence (PMID 20508131; Homo sapiens, HEK-293 cell): The mammalian target of rapamycin complex 1 (mTORC1) integrates mitogen and nutrient signals to control cell proliferation and cell size.

TP53 (Cellular tumor antigen p53) [nuclear factor] up-regulates Apoptosis (phenotype) (indirect).
  Evidence (PMID 24212651; Homo sapiens): P53 is a nuclear transcription factor with a pro-apoptotic function

FOXO (protein family: FOXO6, FOXO3, FOXO4, FOXO1) [nuclear factor] down-regulates Proliferation (phenotype) (indirect).
  Evidence (PMID 14976264; Homo sapiens, HEK-293 cell): Sirt1 increased foxo3's ability to induce cell cycle arrest and resistance to oxidative stress

PIP3 (small molecule) [receptor] up-regulates the activity of AKT (protein family) by relocalization.
  Evidence (PMID 23633519; Homo sapiens, prostate gland cancer cell): Akt is a serine-threonine protein kinase that plays important roles in cell growth, proliferation and apoptosis. It is activated after binding to phosphatidylinositol phosphates pips) with phosphate groups at positions 3,4 and 3,4,5 on the inositol ring.

MAPK8 (Mitogen-activated protein kinase 8) up-regulates the activity of ITCH by phosphorylation at Ser240 (RRVSGNNsPSLSNGG).
  Evidence (PMID 16446428; Homo sapiens, HEK-293 cell): Itch undergoes JNK1-mediated phosphorylation that greatly enhances its enzymatic activity. To investigate how phosphorylation activates an E3 Ub ligase we have identified the JNK1 phosphorylation sites within Itch as S199, S232, and T222

TAB1 (TGF-beta-activated kinase 1 and MAP3K7-binding protein 1) up-regulates p38 (protein family) by binding.
  Evidence (PMID 25290089; Homo sapiens): The irak1/traf6 complex can also activate jnk and p38 signalling through assembly of a catalytically active tab2-tab3-tak1 complex.

MAPK14 (Mitogen-activated protein kinase 14) up-regulates the activity of RPS6KA5 by phosphorylation at Ser360 (TEMDPTYsPAALPQS).
  Evidence (PMID 15568999; Homo sapiens): Msk1 (mitogen- and stress-activated protein kinase) is a kinase activated in cells downstream of both the erk1/2 (extracellular-signal-regulated kinase) and p38 mapk (mitogen-activated protein kinase) cascades. In the present study, we show that, in addition to being phosphorylated on thr-581 and ser-360 by erk1/2 or p38, msk1 can autophosphorylate on at least six sites

TAB2 (TGF-beta-activated kinase 1 and MAP3K7-binding protein 2) up-regulates the activity of MAP3K7 by binding.
  Evidence (PMID 8638164; Homo sapiens): The yeast two-hybrid system has now revealed two human proteins, termed tab1 and tab2 (for tak1 binding protein), that interact with tak1. Overproduction of tab1 enhanced activity of the plasminogen activator inhibitor 1 gene promoter, which is regulated by tgf-beta, and increased the kinase activity of tak1. . These results define tab2 as an adaptor linking tak1 and traf6 and as a mediator of tak1 activation in the il-1 signaling pathway . taken together, these results indicate that polyubiquitination of rip1 mediates the independent recruitment of tab2 and nemo, which in turn recruits tak1 and ikk, respectively, to tnf-r1.

JNK (protein family: MAPK8, MAPK9, MAPK10) up-regulates the activity of JUN [nuclear factor] by phosphorylation at Ser63 (KNSDLLTsPDVGLLK).
  Evidence (PMID 21561061; Homo sapiens, HuH-7 cell): 3b Induces Phosphorylation of c-Jun (Ser-63) throughActivation of the JNK Pathway.  An enhanced phosphorylation of JNK and MEK4 was observed in cells expressing 3b ascompared to control cells expressing GFP

p38 (protein family: MAPK13, MAPK12, MAPK11, MAPK14) up-regulates TP53 [nuclear factor] by phosphorylation.
  Evidence (PMID 17254968; Homo sapiens, skin cancer cell; inferred from 70% family members): We show that prak activates p53 by direct phosphorylation.

IRF4 (Interferon regulatory factor 4) [nuclear factor] down-regulates the activity of RIPK2 [receptor] by binding.
  Evidence (PMID 24670424; Homo sapiens, HEK-293T cell): These studies demonstrate that inhibition of RICK (RIPK2) polyubiquitination by IRF4 involves polyubiquitination of the kinase domain of RICK and this inhibition is facilitated by binding of IRF4 to the kinase and/or intermediate domains of RICK.

NfKb-p65/p50 (complex: NFKB1, RELA) [nuclear factor] increases the expression of CCL20 [extracellular] by transcriptional regulation.
  Evidence (PMID 22319003): Combined stimulation with IL-6, sIL-6R, and IL-17 increased the recruitment of phosphorylated NF-B to the CCL20 promoter, increased binding of coactivators such as p300 and CBP, and enhanced H3 and H4 histone acetylation, consistent with a transcriptionally active gene.

NfKb-p65/p50 (complex) [nuclear factor] up-regulates IL6 [extracellular] by transcriptional regulation (indirect).
  Evidence (PMID 20086235; Homo sapiens, macrophage): Both NF-κBs bind to a conserved DNA motif (80) that is found in numerous IL-1–responsive genes, in particular the ones encoding IκBα (81), IL-6 (82), IL-8 (18, 83,84), monocyte chemoattractant protein 1 (MCP1) (28), and cyclooxygenase 2 (COX2)

NfKb-p65/p50 (complex) [nuclear factor] increases the expression of TNF [extracellular] by transcriptional regulation (indirect).
  Evidence (PMID 20219869; Homo sapiens, skeletal muscle): Once in the nucleus, NF-kB can induce the transcription of iNOS, TNF-alpha, and IL-1, which may then promote further NF-kB activation, as well as elevate the expression of other inflammatory mediators such as CCL2 and IL-6.

NfKb-p65/p50 (complex) [nuclear factor] up-regulates the quantity of IL1B [extracellular] by transcriptional regulation.
  Evidence (PMID 8021507; Homo sapiens, U-937 cell): In these studies, we show that NF-kappa B induces transcription from the human pro-IL-1 beta (IL-1 beta) gene.

NfKb-p65/p50 (complex) [nuclear factor] up-regulates CCL2 [extracellular] by transcriptional regulation (indirect).
  Evidence (PMID 20086235; Homo sapiens, macrophage): Both NF-κBs bind to a conserved DNA motif (80) that is found in numerous IL-1–responsive genes, in particular the ones encoding IκBα (81), IL-6 (82), IL-8 (18, 83,84), monocyte chemoattractant protein 1 (MCP1) (28), and cyclooxygenase 2 (COX2)

NfKb-p65/p50 (complex) [nuclear factor] up-regulates Inflammation (phenotype) (indirect).
  Evidence (PMID 20457564; Homo sapiens): The nuclear factor NF-kappaB pathway has long been considered a prototypical proinflammatory signaling pathway, largely based on the role of NF-kappaB in the expression of proinflammatory genes including cytokines, chemokines, and adhesion molecules.

NfKb-p65/p50 (complex) [nuclear factor] up-regulates NOS2 by transcriptional regulation (indirect).
  Evidence (PMID 20219869; skeletal muscle): Once in the nucleus, NF-kB can induce the transcription of iNOS, TNF-alpha, and IL-1, which may then promote further NF-kB activation, as well as elevate the expression of other inflammatory mediators such as CCL2 and IL-6.

NfKb-p65/p50 (complex) [nuclear factor] increases the expression of miR-155 (microRNA) by transcriptional regulation (indirect).
  Evidence (PMID 18619954; Mus musculus): We found that directed expression of MRFs in the neural tube of chicken embryos induced ectopic expression of miR-1 and miR-206. Conversely, the lack of Myf5 but not of MyoD resulted in a loss of miR-1 and miR-206 expression.

NfKb-p65/p50 (complex) [nuclear factor] increases the expression of NLRP3 inflammasome (complex) by transcriptional regulation (indirect).
  Evidence (PMID 28531279; Homo sapiens): The activation of NLRP3 inflammasomes in macrophages requires two stimuli. The first signal, called priming, is provided by an inflammatory stimulus such as TLRs and TNF-α receptor (TNFR) that leads to NF-κB-mediated NLRP3 expression and post-translational modifications of NLRP3

RPS6KA5 (Ribosomal protein S6 kinase alpha-5) up-regulates NfKb-p65/p50 (complex) [nuclear factor] by phosphorylation.
  Evidence (PMID 12628924; Homo sapiens): Transcriptional activation of the nf-kappab p65 subunit by mitogen- and stress-activated protein kinase-1 (msk1)mutational analysis of p65 revealed ser276 as a target for phosphorylation and transactivation in response to tnf. Moreover, we identified msk1 as a nuclear kinase for p65, since msk1 associates with p65 in a stimulus-dependent way and phosphorylates p65 at ser276.

NOS2 (Nitric oxide synthase, inducible) up-regulates nitric oxide (small molecule) (indirect).
  Evidence (PMID 7537672; Homo sapiens): Activation with lipopolysaccharide induces macrophages to produce the enzymes arginase and nitric oxide (NO) synthase. Both enzymes use as a substrate the ammino acid L-arginine, which can be either hydrolyzed by arginase to urea and ornithine or oxidized by NO synthase to NO and citrulline

ITCH (E3 ubiquitin-protein ligase Itchy homolog) up-regulates the activity of RIPK2 [receptor] by binding.
  Evidence (PMID 40185717; Homo sapiens, HCT-116 cell): ITCH preferentially binds to RIPK2, promoting its K63-linked ubiquitination while simultaneously protecting YAP protein levels and maintaining its nuclear localization in CRC cells.

NLRP3 inflammasome (complex: CASP1, NLRP3, PYCARD) up-regulates Inflammation (phenotype) (indirect).
  Evidence (PMID 32133002; Homo sapiens): Both the NLRP3 inflammasome activation and the subsequent inflammation play significant roles in defending against viral infections. However, aberrant NLRP3 inflammasome activation or chronic inflammation can also lead to severe pathological injury. Accordingly, activation of the NLRP3 inflammasome and its associated inflammation is a double-edged sword for host to defense viral infection. Modulating the NLRP3 inflammasome activity can prove to be a promising strategy for the intervention of viral diseases.

miR-155 (microRNA) increases the expression of JUN [nuclear factor] by post transcriptional regulation.
  Evidence (PMID 24708856; Homo sapiens): We found overexpression of miR-155 led to increase in cJUN, FOS and TRIB2, and decrease in MEIS1, GFI1, cMYC and JARID2.

JUN (Transcription factor Jun) [nuclear factor] down-regulates Apoptosis (phenotype) (indirect).
  Evidence (PMID 12553907; Mus musculus): In contrast, c-Jun is required for the survival of liver tumor cells. Reduced tumor formation strictly correlated with high apoptotic indices in c-Jun-deficient tumors, suggesting that increased apoptosis in c-Jun-deficient liver tumors is the primary cause for impaired tumorigenesis.

nitric oxide (small molecule) up-regulates M1_polarization (phenotype) [extracellular] (indirect).
  Evidence (PMID 24669294): While investigating the factors that regulate macrophage arginine metabolism, Mills and colleagues found that macrophages activated in mouse strains with Th1 and Th2 backgrounds differed qualitatively in their ability to respond to the classic stimuli IFN-γ or lipopolysaccharide (LPS) or both and defined an important metabolic difference in the pathway: M1 macrophages made the toxic nitric oxide (NO), whereas M2 macrophages made the trophic polyamines

Genes: AKT1, AKT1S1, AKT2, AKT3, ATG12, ATG16L1, ATG5, BIRC3, CASP1, CCL2, CCL20, CHUK, CREB1, DEPTOR, EEF1A1, FOXO1, FOXO3, FOXO4, FOXO6, GNB1, GNG2, GSK3B, HLA-DMA, HLA-DMB, HLA-DOA, HLA-DOB, HLA-DPA1, HLA-DPB1, HLA-DQA1, HLA-DQA2, HLA-DQB1, HLA-DQB2, HLA-DRA, HLA-DRB1, HLA-DRB3, HLA-DRB4, HLA-DRB5, IKBKB, IKBKG, IL1B, IL6, IRAK1, IRF4, ITCH, JUN, MAP2K3, MAP2K4, MAP2K6, MAP2K7, MAP3K7, MAPK10, MAPK11, MAPK12, MAPK13, MAPK14, MAPK8, MAPK9, MLST8, MTOR, MYD88, NFKB1, NFKBIA, NLRP3, NOD2, NOS2, P01912, PELI3, PIK3CA, PIK3R1, PRKACA, PRKACB, PRKACG, PRR5, PYCARD, RBCK1, RELA, RICTOR, RIPK2, RNF31, RPS6KA5, RPTOR, SLC15A1, SLC15A4, TAB1, TAB2, TBK1, TICAM1, TICAM2, TIRAP, TLR2, TLR4, TNF, TP53, TRAF6, XIAP

Pathway: IBD_DENDRITIC CELLS
SIGNOR pathway: SIGNOR-CROHN_DENDR

Main pathways activated in the Dendritic Cell during Inflammatory Bowel diseases (IBD), which include Crohn's disease and Ulcerative Colitis. During IBDs, the activation of signaling pathways such as NF-κB, MAPK, PI3K/Akt/mTOR, and autophagy processes promotes the production of pro-inflammatory cytokines and modulates inflammation, proliferation, and apoptosis. These pathways also promote the activation and maturation of effector T cells, contributing to the persistence of the immune response in the intestinal mucosa.